Reaction class: C1b-C2b:*-*:C1b+C2b-C1b+C2b; C2b-C1b:*-*:C2b+C5a-C2b+C5a; C5a-C5a:S2a+*-*+C1b:C2b+O5a-C1b+O5a
KEGG reaction class RC03003 (atom-type changes at the reaction centre, the different atoms and the matched atoms)

Substrate-product pairs
- 5-Carboxy-2-pentenoyl-CoA / 3-Oxo-5,6-dehydrosuberyl-CoA

Reactions
- 3-Oxo-5,6-dehydrosuberyl-CoA + CoA <=> 5-Carboxy-2-pentenoyl-CoA + Acetyl-CoA (R09839)
